ZDB-PUB-180601-5
Organism: Danio rerio
Type: Gene Ontology causal activity model
Gene products: ar

Activities:
1. activity of ar [PMID 29849943]
   is causally upstream of or within spermatogenesis [PMID 29849943]